MNXR163620: aurachin-B,NADPH:oxygen oxidoreductase (2',3'-epoxidizing)

Reaction: aurachin B + 2 H(+) + O2 + NADPH = Aurachin B epoxide + NADP(+) + H2O
Mass and charge balanced.
EC numbers: 1.14.13.-

The same reaction in each source database:
- KEGG R12052 (aurachin-B,NADPH:oxygen oxidoreductase (2',3'-epoxidizing)): Aurachin B + NADPH + H+ + Oxygen <=> Aurachin B epoxide + NADP+ + H2O
